(R)-malate + a quinone = enol-oxaloacetate + a quinol
Rhea reaction RHEA:79827

Left side:
- (R)-malate [(R)-malate(2−)]: CHEBI:15588; formula C4H4O5, charge -2; SMILES O=C([O-])C[C@@H](O)C(=O)[O-]
- a quinone [1,4-benzoquinones]: CHEBI:132124; formula C6O2R4, charge 0; SMILES [1*]C1=C([2*])C(=O)C([3*])=C([4*])C1=O
Right side:
- enol-oxaloacetate: CHEBI:17479; formula C4H2O5, charge -2; SMILES O=C([O-])/C=C(\O)C(=O)[O-]
- a quinol [hydroquinones]: CHEBI:24646; formula C6H2O2R4, charge 0; SMILES [1*]c1c([2*])c(O)c([3*])c([4*])c1O
Reaction SMILES (left to right): O=C([O-])C[C@@H](O)C(=O)[O-].[1*]C1=C([2*])C(=O)C([3*])=C([4*])C1=O>>O=C([O-])/C=C(\O)C(=O)[O-].[1*]C1=C(O)C([4*])=C([3*])C(O)=C1[2*]
Status: approved, chemically balanced.

Enzymes curated in Swiss-Prot (22 proteins, 12 organisms):
- Bos taurus (Bovine): SDHA, Succinate dehydrogenase [ubiquinone] flavoprotein subunit, mitochondrial (P31039; physiological direction left-to-right; curator inference; PMID:1864383, PMID:2902878); SDHB, Succinate dehydrogenase [ubiquinone] iron-sulfur subunit, mitochondrial (Q3T189; physiological direction left-to-right; curator inference; PMID:1864383, PMID:2902878)
- Danio rerio (Zebrafish) (Brachydanio rerio): sdhb, Succinate dehydrogenase [ubiquinone] iron-sulfur subunit, mitochondrial (A5PL98; physiological direction left-to-right; by similarity); sdha, Succinate dehydrogenase [ubiquinone] flavoprotein subunit, mitochondrial (Q7ZVF3; physiological direction left-to-right; by similarity)
- Gallus gallus (Chicken): SDHA, Succinate dehydrogenase [ubiquinone] flavoprotein subunit, mitochondrial (Q9YHT1; physiological direction left-to-right; by similarity); SDHB, Succinate dehydrogenase [ubiquinone] iron-sulfur subunit, mitochondrial (Q9YHT2; physiological direction left-to-right; by similarity)
- Homo sapiens (Human): SDHB, Succinate dehydrogenase [ubiquinone] iron-sulfur subunit, mitochondrial (P21912; physiological direction left-to-right; by similarity); SDHA, Succinate dehydrogenase [ubiquinone] flavoprotein subunit, mitochondrial (P31040; physiological direction left-to-right; by similarity)
- Macaca fascicularis (Crab-eating macaque) (Cynomolgus monkey): SDHA, Succinate dehydrogenase [ubiquinone] flavoprotein subunit, mitochondrial (Q8HXW3; physiological direction left-to-right; by similarity)
- Mesocricetus auratus (Golden hamster): SDHA, Succinate dehydrogenase [ubiquinone] flavoprotein subunit, mitochondrial (Q0QF17; physiological direction left-to-right; by similarity)
- Mus musculus (Mouse): Sdha, Succinate dehydrogenase [ubiquinone] flavoprotein subunit, mitochondrial (Q8K2B3; physiological direction left-to-right; by similarity); Sdhb, Succinate dehydrogenase [ubiquinone] iron-sulfur subunit, mitochondrial (Q9CQA3; physiological direction left-to-right; by similarity)
- Pongo abelii (Sumatran orangutan) (Pongo pygmaeus abelii): SDHA, Succinate dehydrogenase [ubiquinone] flavoprotein subunit, mitochondrial (Q5R616; physiological direction left-to-right; by similarity)
- Rattus norvegicus (Rat): Sdhb, Succinate dehydrogenase [ubiquinone] iron-sulfur subunit, mitochondrial (P21913; physiological direction left-to-right; by similarity); Sdha, Succinate dehydrogenase [ubiquinone] flavoprotein subunit, mitochondrial (Q920L2; physiological direction left-to-right; by similarity)
- Sus scrofa (Pig): SDHB, Succinate dehydrogenase [ubiquinone] iron-sulfur subunit, mitochondrial (Q007T0; physiological direction left-to-right; by similarity); SDHA, Succinate dehydrogenase [ubiquinone] flavoprotein subunit, mitochondrial (Q0QF01; physiological direction left-to-right; by similarity)
- Xenopus laevis (African clawed frog): sdhb, Succinate dehydrogenase [ubiquinone] iron-sulfur subunit, mitochondrial (Q3B8J8; physiological direction left-to-right; by similarity); sdha-a, Succinate dehydrogenase [ubiquinone] flavoprotein subunit A, mitochondrial (Q6PA58; physiological direction left-to-right; by similarity); sdha-b, Succinate dehydrogenase [ubiquinone] flavoprotein subunit B, mitochondrial (Q801S2; physiological direction left-to-right; by similarity)
- Xenopus tropicalis (Western clawed frog) (Silurana tropicalis): sdhb, Succinate dehydrogenase [ubiquinone] iron-sulfur subunit, mitochondrial (B0BM36; physiological direction left-to-right; by similarity); sdha, Succinate dehydrogenase [ubiquinone] flavoprotein subunit, mitochondrial (Q28ED0; physiological direction left-to-right; by similarity)

Literature: PMID:2902878, PMID:1864383
